# The Lysosomal Membrane Permeabilization LLOMe peptide (LLOMe) Family (TC 1.D.279)

Transporter Classification Database family. Class 1: Channels/Pores; subclass 1.D: Non-Ribosomally Synthesized Channels.

The Lysosomal Membrane Permeabilization LLOMe Dipeptide (LLOMe) Family Endosomal-lysosomal trafficking is accompanied by the acidification of endosomal compartments by the H+-V-ATPase to reach low lysosomal pH. Disruption of the correct pH impairs lysosomal function and the balance of protein synthesis and degradation (proteostasis). Mulligan et al. 2024 treated mammalian cells with the small dipeptide LLOMe, which is known to permeabilize lysosomal membranes, and found that LLOMe also impacts late endosomes (LEs) by neutralizing their pH without causing membrane permeabilization. They showed that LLOMe leads to hyperactivation of Rab7, and disruption of tubulation and mannose-6-phosphate receptor (CI-M6PR; also known as IGF2R) recycling on pH-neutralized LEs. pH neutralization (NH4Cl) and expression of Rab7 hyperactive mutants alone can both phenocopy the alterations in tubulation and CI-M6PR trafficking. Mechanistically, pH neutralization increases the assembly of the V1G1 subunit (encoded by ATP6V1G1) of the V-ATPase on endosomal membranes, which stabilizes GTP-bound Rab7 via RILP, a known interactor of Rab7 and V1G1. The authors proposed a novel pathway by which V-ATPase and RILP modulate LE pH and Rab7 activation in concert.